NGRN: innate immunity interactions
Curated in InnateDB. Organism: Homo sapiens.

ZC3H3 interacts with NGRN (physical association). anti bait coimmunoprecipitation, epithelial cell, embryonic kidney cell line, PMID 26186194